Automatic matches of the figure's words to Homo sapiens gene names (unchecked): MMP13, TF, TLR3

Caption: CVB3 infection leads to increased TF expression and activation of coagulation. Thrombin mediated PAR-1 cleavage contribute to TLR3 dependent IFN-β due to increase in p38 activation on cardiac cells, such as cardiac fibroblasts. Additionally, PAR-1 can be activated by MMP13 and enhances TLR3 signaling during viral infection.
Paper: Coagulation, Protease Activated Receptors and Viral Myocarditis. Silvio Antoniak, et al. J Cardiovasc Transl Res. ;7(2):203-211. PMC3943797, F1
Pathway figure: Coagulation, Protease Activated Receptors and Viral Myocarditis
